MNXR207321: reaction in the MetaNetX namespace

Reaction: (S)-carnitine (MNXM1105736) [side 1] + (6Z,9Z,12Z,15Z)-octadecatetraenoate (MNXM5608) [side 2] = (S)-carnitine (MNXM1105736) [side 2] + (6Z,9Z,12Z,15Z)-octadecatetraenoate (MNXM5608) [side 1]
Mass and charge balanced. Transport between compartments.
Compounds:
- (S)-carnitine (MNXM1105736; chebi:11060), C7H15NO3, charge 0, SMILES C[N+](C)(C)C[C@@H](O)CC(=O)[O-]
- (6Z,9Z,12Z,15Z)-octadecatetraenoate (MNXM5608; chebi:77222), C18H27O2, charge -1, SMILES CC/C=C\C/C=C\C/C=C\C/C=C\CCCCC(=O)[O-]

The same reaction in each source database:
- VMH r2510: L-Carnitine [endoplasmic reticulum] + stearidonic acid C18:4, n-3 [cytosol] => L-Carnitine [cytosol] + stearidonic acid C18:4, n-3 [endoplasmic reticulum]
